ZNF324: innate immunity interactions
Curated in InnateDB. Organism: Homo sapiens.

ZNF707 interacts with ZNF324 (physical association). anti tag coimmunoprecipitation, epithelial cell, embryonic kidney cell line, PMID 26186194